Organism: Alcanivorax borkumensis (strain ATCC 700651 / DSM 11573 / NCIMB 13689 / SK2)

Member: S-adenosylmethionine:tRNA ribosyltransferase-isomerase, gene queA (ABO_0500), UniProt Q0VSA0, EC 2.4.99.17
  7-aminomethyl-7-carbaguanosine(34) in tRNA + S-adenosyl-L-methionine = epoxyqueuosine(34) in tRNA + adenine + L-methionine + 2 H(+) [RHEA:32155]
  Location: Cytoplasm
  Function: Transfers and isomerizes the ribose moiety from AdoMet to the 7-aminomethyl group of 7-deazaguanine (preQ1-tRNA) to give epoxyqueuosine (oQ-tRNA).
  Evidence for the pathway: by sequence model
Member: NADPH-dependent 7-cyano-7-deazaguanine reductase, gene queF (ABO_0880), UniProt Q0VR70, EC 1.7.1.13
  7-aminomethyl-7-carbaguanine + 2 NADP(+) = 7-cyano-7-carbaguanine + 2 NADPH + 3 H(+) [RHEA:13409]
  Location: Cytoplasm
  Evidence for the pathway: by sequence model

Pathway: tRNA-queuosine biosynthesis (trna modification) in Alcanivorax borkumensis (strain ATCC 700651 / DSM 11573 / NCIMB 13689 / SK2).
